Reaction: (5Z,8Z,11Z,14Z)-eicosatetraenoate + NADPH = NADP(+) + isopimara-7,15-dienal + H2O
Not balanced or not checked.

The same reaction in each source database:
- ModelSEED: H2O + NADP + Isopimaradienal = NADPH + Arachidonate

Names: aldehyde dehydrogenase [NAD(P)+]; ALDEHYDE-DEHYDROGENASE-NADORNOP+-RXN.c.metaexp.ARACHIDONIC_ACID_CPD-8728_NADP_NADPH; ALDH; aldehyde:NAD(P)+ oxidoreductase; aldehyde dehydrogenase [NAD(P)(+)]
EC numbers: 1.2.1.5 (aldehyde dehydrogenase [NAD(P)(+)])
Source identifiers: ModelSEED rxn36387
MetaNetX MNXR181705
